PRODH (Homo sapiens): relations recorded in Comparative Toxicogenomics Database
Pathway Commons computed the links between genes from records about chemicals. Many just mean that two genes share a chemical or a treatment in the cited papers.

PRODH catalyses a step that precedes the step catalysed by IL1B [PMID 16303758].
PRODH changes the state of ATP5PF [PMID 15949477, 16303758]; BCL2 [PMID 16303758, 17136320]; BID [PMID 16303758, 19464277, 23660334]; CASP3 [PMID 16303758, 19464277, 23660334, 26884717]; IL2 [PMID 16303758, 22429591]; MMP2 [PMID 11929863, 16303758, 17561096]; PARP1 [PMID 16303758, 24100277]; PRNP [PMID 16303758, 19697239]; PTK2 [PMID 16124896, 16303758, 17888894, 19464277, 22440610, 22710416 and 2 more]; TP53 [PMID 16303758, 17136320, 22886373].
PRODH controls consumption of ethanol [PMID 16303758].
PRODH controls expression of PTGS2.
PRODH controls production of reactive oxygen species [PMID 16303758].
PRODH has its expression controlled by NOG [PMID 27188386]; PPARG [PMID 22108328]; TGFB1 [PMID 30165855]; TP53.
PRODH is affected by (+)-catechin [PMID 24763279]; 17beta-estradiol [PMID 23019147, 30165855, 32145629]; 2,3,7,8-tetrachlorodibenzodioxine [PMID 20106945, 21215274, 21724226, 32109520]; Aflatoxin B2 alpha [PMID 30157460]; BKM120 [PMID 36139627]; Bisphenol A diglycidyl ether [PMID 17535976]; GW 9662 [PMID 16303758, 22108328]; O-methyleugenol [PMID 32234424]; Rosiglitazone [PMID 17535976]; afimoxifene [PMID 23373633]; aflatoxin B1 [PMID 19770486, 32234424]; all-trans-retinoic acid [PMID 33167477]; benzo[a]pyrene [PMID 19770486, 20106945, 21715664, 22610609, 27901495, 30157460 and 1 more]; bis(2-chloroethyl) sulfide [PMID 25102026]; calcitriol [PMID 21592394]; ciglitazone [PMID 17535976]; cisplatin [PMID 27392435]; copper(II) sulfate [PMID 19549813]; cyclosporin A [PMID 20106945]; diethylstilbestrol [PMID 19371625]; dioxygen [PMID 24236059]; disodium selenite [PMID 16705456]; dorsomorphin [PMID 27188386]; entinostat [PMID 26272509, 27188386]; ethyl methanesulfonate [PMID 23649840].
PRODH is affected by fenofibrate [PMID 25572481]; methyl methanesulfonate [PMID 23649840]; mifepristone [PMID 17584828]; panobinostat [PMID 26272509, 27188386]; paracetamol [PMID 29067470]; silicon dioxide [PMID 25351596, 34973136]; sodium arsenite [PMID 20339138]; sotorasib [PMID 36139627]; sunitinib [PMID 31533062]; testosterone [PMID 21592394]; trametinib [PMID 36139627]; triclosan [PMID 30510588]; troglitazone [PMID 16303758, 17535976, 22108328, 25572481]; valproic acid [PMID 23527032, 28001369].
PRODH is in a complex with PPARG.